Events in order:
1. Molecular initiating event: Inhibition, sodium channel [molecular level]
2. Key event: Decreased, Sodium conductance 1 [cellular level]
3. Key event: Increased, Atrioventricular block and bradycardia [organ level]
4. Key event: Respiratory distress/arrest [organ level]
5. Key event: N/A, hypoxia [tissue level]
6. Adverse outcome: Increased, amputations [individual level]

Causal links:
- Inhibition, sodium channel leads to Decreased, Sodium conductance 1 (adjacent, evidence high)
- Decreased, Sodium conductance 1 leads to Increased, Atrioventricular block and bradycardia (adjacent, evidence moderate)
- Increased, Atrioventricular block and bradycardia leads to Respiratory distress/arrest (adjacent, evidence moderate)
- Respiratory distress/arrest leads to N/A, hypoxia (adjacent)
- N/A, hypoxia leads to Increased, amputations (non-adjacent, evidence moderate)

Taxa (evidence): Human, rat, mouse
Life stages: Foetal (high)

Name: Sodium channel inhibition leading to congenital malformations
Adverse outcome pathway 94, AOP-Wiki. Short name: sodium channel inhibition 3

Abstract:
Anti-epileptic and anti-arrhythmic drugs which block voltage-gated ion channels (e.g., voltage-gated sodium channels) are associated with major congenital malformations including amputations.

Domain of applicability:
Life Stage Applicability, Taxonomic Applicability, Sex Applicability
Mammals exposed in utero to sodium channel blockers (or similar) have significantly higher rates of cardiovascular anomalies and amputations (shortened limbs, missing digits, etc). Hypoxic conditions generated from poor heart function during development result in hemorrhages in distal parts of the embryo/fetus (Danielsson et al., 2003; Webster et al., 1996; Webster 2007). Similar amputations may not be relevant for species which develop in an egg and receive their oxygen supply via diffusion from the surrounding environment (air or water).

Essentiality of the key events:
Molecular Initiating Event Summary, Key Event Summary
Rat whole embryo cultures exposed to sodium channel blockers (experimental drugs AZA and AZB)for 1 hr had severly reduced heart rates (bradycardia) but returned to normal within 1 hr of drug washout (Nilsson et al., 2013).

References:
Danielsson, B.R., Skold, A., and Azarbayjani, F. 2001. Class III Antiarrhythmics and Phenytoin: Teratogenicity due to embryonic cardiac dysrhythmia and reoxygenation damage. Current Pharmaceutical Design 7:787-802.
Webster, W., Brown-Woodman, P., Snow, M., and Danielsson, B. 1996. Teratogenic potential of almokalant, dofetilide, and d-sotalol: drugs with potassium channel blocking activity. Teratology 53:168-175.
Webster, W.S. and Abela, D. 2007. The effect of hypoxia in development. Birth Defects Research Part C: Embryo Today: Reviews 81:215-228.